Organism: Gluconacetobacter diazotrophicus PAl 5
Source: RegPrecise 3
Regulator type: Transcription factor
Regulation mode: repressor
Size: 3 genes in 1 operons
Method: comparative genomics reconstruction; positions are relative to the first gene's start codon

Regulated operons:
- nadA-nadB-nadC. Site: TTATACTCACAGTGAGTATAA at -42 (score 6.4). Genes: nadA (Gdia_1429): Quinolinate synthetase (EC 4.1.99.-); nadB (Gdia_1428): L-aspartate oxidase (EC 1.4.3.16); nadC (Gdia_1427): Quinolinate phosphoribosyltransferase [decarboxylating] (EC 2.4.2.19).

Regulon: NadQ regulon
Biological process: NAD biosynthesis
Regulator family: NadQ
Regulator locus tag: Gdia_1430
Regulog: NadQ - Rhodospirillales
